Organism: Homo sapiens
Category: Drug Action

Compounds and other labels in the diagram
Benzocaine

Pathway: Benzocaine Drug Metabolism Action Pathway (PW145177)